Organism: Homo sapiens
Source: UniProt keyword, keyword

Members (17476):
SPATS2L, SPC24, SPC25, SPCS1, SPCS2, SPCS3, SPDEF, SPDL1, SPECC1, SPECC1L, SPEF1, SPEF2, SPEG, SPEM1, SPEM2, SPEM3, SPEN, SPESP1, SPG11, SPG21, SPG7, SPHK1, SPHK2, SPHKAP, SPI1, SPIB, SPIC, SPICE1, SPIDR, SPIN1, SPIN2B, SPIN3, SPIN4, SPINDOC, SPINK1, SPINK13, SPINK2, SPINK4, SPINK5, SPINK6, SPINK7, SPINK9, SPINT1, SPINT2, SPINT3, SPINT4, SPIRE1, SPIRE2, SPMAP1, SPMAP2
SPMAP2L, SPMIP1, SPMIP10, SPMIP11, SPMIP2, SPMIP3, SPMIP4, SPMIP5, SPMIP6, SPMIP7, SPMIP8, SPMIP9, SPN, SPNS1, SPNS2, SPNS3, SPOCD1, SPOCK1, SPOCK2, SPOCK3, SPON1, SPON2, SPOP, SPOPL, SPOUT1, SPP1, SPP2, SPPL2A, SPPL2B, SPPL2C, SPPL3, SPR, SPRED1, SPRED2, SPRED3, SPRING1, SPRN, SPRR1A, SPRR1B, SPRR2A, SPRR2D, SPRR2F, SPRR2G, SPRR3, SPRR4, SPRR5, SPRTN, SPRY1, SPRY2, SPRY3
SPRY4, SPRYD3, SPRYD4, SPRYD7, SPSB1, SPSB2, SPSB3, SPSB4, SPTA1, SPTAN1, SPTB, SPTBN1, SPTBN2, SPTBN4, SPTBN5, SPTLC1, SPTLC2, SPTLC3, SPTSSA, SPTY2D1, SPX, SQLE, SQOR, SQSTM1, SRA1, SRARP, SRBD1, SRC, SRCAP, SRCIN1, SRD5A1, SRD5A2, SRD5A3, SREBF1, SREBF2, SREK1, SREK1IP1, SRF, SRFBP1, SRGAP1, SRGAP2, SRGAP2B, SRGAP2C, SRGAP3, SRGN, SRI, SRL, SRM, SRMS, SRP14
SRP19, SRP54, SRP68, SRP72, SRP9, SRPK1, SRPK2, SRPK3, SRPRA, SRPRB, SRPX, SRPX2, SRR, SRRD, SRRM1, SRRM2, SRRM3, SRRM4, SRRM5, SRRT, SRSF1, SRSF10, SRSF11, SRSF12, SRSF2, SRSF3, SRSF4, SRSF5, SRSF6, SRSF7, SRSF8, SRSF9, SRXN1, SS18, SS18L1, SS18L2, SSB, SSBP1, SSBP2, SSBP3, SSBP4, SSC4D, SSC5D, SSH1, SSH2, SSH3, SSMEM1, SSNA1, SSPN, SSR1
SSR2, SSR3, SSR4, SSRP1, SST, SSTR1, SSTR2, SSTR3, SSTR5, SSU72, SSX1, SSX2, SSX2IP, SSX3, SSX4, ST13, ST13P4, ST13P5, ST14, ST18, ST3GAL1, ST3GAL2, ST3GAL3, ST3GAL4, ST3GAL5, ST3GAL6, ST6GAL1, ST6GAL2, ST6GALNAC1, ST6GALNAC2, ST6GALNAC3, ST6GALNAC4, ST6GALNAC5, ST6GALNAC6, ST7, ST7L, ST8SIA1, ST8SIA2, ST8SIA3, ST8SIA4, ST8SIA5, ST8SIA6, STAB1, STAB2, STAC, STAC2, STAC3, STAG1, STAG2, STAG3
STAG3L1, STAM, STAM2, STAMBP, STAMBPL1, STAP1, STAP2, STAR, STARD10, STARD13, STARD3, STARD3NL, STARD4, STARD5, STARD7, STARD8, STARD9, STAT1, STAT2, STAT3, STAT4, STAT5A, STAT5B, STAT6, STATH, STAU1, STAU2, STBD1, STC1, STC2, STEAP1, STEAP2, STEAP3, STEAP4, STEEP1, STIL, STIM1, STIM2, STIMATE, STING1, STIP1, STK10, STK11, STK11IP, STK16, STK17A, STK17B, STK24, STK25, STK26
STK3, STK31, STK32A, STK32B, STK32C, STK33, STK35, STK36, STK38, STK38L, STK39, STK4, STK40, STKLD1, STMN1, STMN2, STMN3, STMN4, STMND1, STMP1, STN1, STOM, STOML1, STOML2, STOML3, STON1, STON2, STOX1, STOX2, STPG1, STPG3, STPG4, STRA6, STRA8, STRADA, STRADB, STRAP, STRBP, STRIP1, STRIP2, STRN, STRN3, STRN4, STS, STT3A, STT3B, STUB1, STUM, STX10, STX11
STX12, STX16, STX17, STX18, STX19, STX1A, STX1B, STX2, STX3, STX4, STX5, STX6, STX7, STX8, STXBP1, STXBP2, STXBP3, STXBP4, STXBP5, STXBP5L, STXBP6, STYK1, STYX, STYXL1, STYXL2, SUB1, SUCLA2, SUCLG1, SUCLG2, SUCNR1, SUCO, SUDS3, SUFU, SUGCT, SUGP1, SUGP2, SUGT1, SULF1, SULF2, SULT1A1, SULT1A2, SULT1B1, SULT1C2, SULT1C3, SULT1C4, SULT1E1, SULT2A1, SULT2B1, SULT4A1, SUMF1
SUMF2, SUMO1, SUMO2, SUMO3, SUN1, SUN2, SUN3, SUN5, SUOX, SUPT16H, SUPT20H, SUPT20HL1, SUPT20HL2, SUPT3H, SUPT4H1, SUPT5H, SUPT6H, SUPT7L, SUPV3L1, SURF1, SURF2, SURF4, SURF6, SUSD1, SUSD2, SUSD3, SUSD4, SUSD5, SUSD6, SUV39H1, SUV39H2, SUZ12, SV2A, SV2B, SV2C, SVBP, SVEP1, SVIL, SVIP, SVOP, SWAP70, SWI5, SWSAP1, SWT1, SYAP1, SYBU, SYCE1, SYCE1L, SYCE2, SYCE3
SYCN, SYCP1, SYCP2, SYCP2L, SYCP3, SYDE1, SYDE2, SYF2, SYK, SYMPK, SYN1, SYN2, SYN3, SYNC, SYNCRIP, SYNDIG1, SYNE1, SYNE2, SYNE3, SYNE4, SYNGAP1, SYNGR1, SYNGR2, SYNGR3, SYNGR4, SYNJ1, SYNJ2, SYNJ2BP, SYNM, SYNPO, SYNPO2, SYNPO2L, SYNPR, SYNRG, SYP, SYPL1, SYPL2, SYS1, SYT1, SYT10, SYT11, SYT12, SYT13, SYT14, SYT15, SYT16, SYT17, SYT2, SYT3, SYT4
SYT5, SYT6, SYT7, SYT8, SYT9, SYTL1, SYTL2, SYTL3, SYTL4, SYTL5, SYVN1, SZRD1, SZT2, TAB1, TAB2, TAB3, TAC1, TAC3, TACC1, TACC2, TACC3, TACO1, TACR1, TACSTD2, TADA1, TADA2A, TADA2B, TADA3, TAF1, TAF10, TAF11, TAF11L11, TAF11L12, TAF12, TAF13, TAF15, TAF1A, TAF1B, TAF1C, TAF1D, TAF1L, TAF2, TAF3, TAF4, TAF4B, TAF5, TAF5L, TAF6, TAF6L, TAF7
TAF7L, TAF8, TAF9, TAF9B, TAFA1, TAFA2, TAFA4, TAFA5, TAFAZZIN, TAGAP, TAGLN, TAGLN2, TAGLN3, TAL1, TALDO1, TAMALIN, TAMM41, TANC1, TANC2, TANGO2, TANGO6, TANK, TAOK1, TAOK2, TAOK3, TAP1, TAP2, TAPBP, TAPBPL, TAPT1, TARBP1, TARBP2, TARDBP, TARM1, TARS1, TARS2, TARS3, TAS1R2, TAS1R3, TASL, TASOR, TASOR2, TASP1, TAT, TATDN1, TATDN2, TATDN3, TAX1BP1, TAX1BP3, TBATA
TBC1D1, TBC1D10A, TBC1D10B, TBC1D10C, TBC1D12, TBC1D13, TBC1D14, TBC1D15, TBC1D16, TBC1D17, TBC1D19, TBC1D2, TBC1D20, TBC1D21, TBC1D22A, TBC1D22B, TBC1D23, TBC1D24, TBC1D25, TBC1D2B, TBC1D30, TBC1D31, TBC1D32, TBC1D4, TBC1D5, TBC1D7, TBC1D8, TBC1D8B, TBC1D9, TBC1D9B, TBCA, TBCB, TBCC, TBCCD1, TBCD, TBCE, TBCEL, TBCK, TBK1, TBKBP1, TBL1X, TBL1XR1, TBL1Y, TBL2, TBL3, TBP, TBPL1, TBR1, TBRG1, TBRG4
TBX1, TBX15, TBX18, TBX19, TBX2, TBX20, TBX21, TBX3, TBX4, TBX5, TBXA2R, TBXAS1, TBXT, TC2N, TCAF1, TCAF2, TCAIM, TCAP, TCEA1, TCEA2, TCEA3, TCEAL1, TCEAL2, TCEAL3, TCEAL4, TCEAL5, TCEAL6, TCEAL7, TCEAL8, TCEAL9, TCEANC, TCEANC2, TCERG1, TCERG1L, TCF12, TCF15, TCF19, TCF20, TCF21, TCF23, TCF24, TCF25, TCF3, TCF4, TCF7, TCF7L1, TCF7L2, TCFL5, TCHH, TCHHL1
TCHP, TCIM, TCIRG1, TCL1A, TCL1B, TCN1, TCN2, TCOF1, TCP1, TCP10L, TCP11, TCP11L1, TCP11L2, TCTA, TCTE1, TCTN1, TCTN2, TCTN3, TDG, TDO2, TDP1, TDP2, TDRD1, TDRD10, TDRD12, TDRD15, TDRD3, TDRD5, TDRD6, TDRD7, TDRD9, TDRKH, TDRP, TEAD1, TEAD2, TEAD3, TEAD4, TEC, TECPR1, TECPR2, TECR, TECRL, TEDC1, TEDC2, TEF, TEFM, TEK, TEKT1, TEKT2, TEKT3
TEKT4, TEKT5, TEKTIP1, TEKTL1, TELO2, TEN1, TENM1, TENM2, TENM3, TENM4, TENT2, TENT4A, TENT4B, TENT5A, TENT5B, TENT5C, TEP1, TEPSIN, TERB1, TERB2, TERF1, TERF2, TERF2IP, TERT, TES, TESC, TESK1, TESK2, TESMIN, TESPA1, TET1, TET2, TET3, TEX10, TEX101, TEX11, TEX12, TEX13A, TEX13B, TEX13C, TEX13D, TEX14, TEX15, TEX2, TEX22, TEX26, TEX261, TEX264, TEX28, TEX29
TEX30, TEX35, TEX36, TEX38, TEX44, TEX46, TEX47, TEX50, TEX52, TEX53, TEX54, TEX55, TEX9, TF, TFAM, TFAP2A, TFAP2B, TFAP2C, TFAP2D, TFAP2E, TFAP4, TFB1M, TFB2M, TFCP2, TFCP2L1, TFDP1, TFDP2, TFDP3, TFE3, TFEB, TFEC, TFF1, TFF2, TFF3, TFG, TFIP11, TFPI, TFPI2, TFPT, TFR2, TFRC, TG, TGDS, TGFA, TGFB1, TGFB1I1, TGFB2, TGFB3, TGFBI, TGFBR1
TGFBR2, TGFBR3, TGFBR3L, TGFBRAP1, TGIF1, TGIF2, TGIF2LX, TGM1, TGM2, TGM3, TGM4, TGM5, TGM7, TGOLN2, TGS1, TH, THADA, THAP1, THAP10, THAP11, THAP12, THAP2, THAP3, THAP4, THAP5, THAP6, THAP7, THAP8, THAP9, THBD, THBS1, THBS2, THBS3, THBS4, THEM4, THEM5, THEM6, THEMIS, THEMIS2, THG1L, THNSL1, THNSL2, THOC1, THOC2, THOC3, THOC5, THOC6, THOC7, THOP1, THRA
THRAP3, THRB, THRSP, THSD1, THSD4, THSD7A, THSD7B, THTPA, THUMPD1, THUMPD2, THUMPD3, THY1, THYN1, TIA1, TIAL1, TIAM1, TIAM2, TICAM1, TICAM2, TICRR, TIE1, TIFA, TIFAB, TIGAR, TIGD1, TIGD2, TIGD3, TIGD4, TIGD5, TIGD6, TIGD7, TIGIT, TIMD4, TIMELESS, TIMM10, TIMM10B, TIMM13, TIMM17A, TIMM17B, TIMM21, TIMM22, TIMM23, TIMM23B, TIMM29, TIMM44, TIMM50, TIMM8A, TIMM8B, TIMM9, TIMMDC1
TIMP1, TIMP2, TIMP3, TIMP4, TINAG, TINAGL1, TINCR, TINF2, TIPARP, TIPIN, TIPRL, TIRAP, TJAP1, TJP1, TJP2, TJP3, TK1, TK2, TKFC, TKT, TKTL1, TKTL2, TLCD1, TLCD2, TLCD3A, TLCD3B, TLCD4, TLDC2, TLE1, TLE2, TLE3, TLE4, TLE5, TLE6, TLE7, TLK1, TLK2, TLL1, TLL2, TLN1, TLN2, TLNRD1, TLR1, TLR10, TLR2, TLR3, TLR4, TLR5, TLR6, TLR7
TLR8, TLR9, TLX1, TLX2, TLX3, TM2D1, TM2D2, TM2D3, TM4SF1, TM4SF20, TM4SF4, TM4SF5, TM6SF1, TM6SF2, TM7SF2, TM7SF3, TM9SF1, TM9SF2, TM9SF3, TM9SF4, TMA16, TMA7, TMBIM1, TMBIM4, TMBIM6, TMC4, TMC5, TMC6, TMC7, TMC8, TMCC1, TMCC2, TMCC3, TMCO1, TMCO2, TMCO3, TMCO4, TMCO5A, TMCO6, TMED1, TMED10, TMED2, TMED3, TMED4, TMED5, TMED6, TMED7, TMED8, TMED9, TMEFF1
TMEFF2, TMEM100, TMEM101, TMEM102, TMEM104, TMEM106A, TMEM106B, TMEM106C, TMEM107, TMEM108, TMEM109, TMEM11, TMEM115, TMEM116, TMEM117, TMEM119, TMEM120A, TMEM120B, TMEM121B, TMEM123, TMEM125, TMEM126A, TMEM126B, TMEM127, TMEM128, TMEM129, TMEM130, TMEM131, TMEM131L, TMEM132A, TMEM132B, TMEM132C, TMEM132D, TMEM132E, TMEM134, TMEM135, TMEM138, TMEM139, TMEM140, TMEM141, TMEM143, TMEM144, TMEM145, TMEM147, TMEM14A, TMEM14C, TMEM150A, TMEM150C, TMEM151A, TMEM151B
TMEM154, TMEM156, TMEM158, TMEM160, TMEM161A, TMEM161B, TMEM163, TMEM164, TMEM165, TMEM167A, TMEM167B, TMEM168, TMEM169, TMEM17, TMEM171, TMEM175, TMEM176A, TMEM176B, TMEM177, TMEM178A, TMEM178B, TMEM179, TMEM179B, TMEM18, TMEM181, TMEM182, TMEM183A, TMEM184A, TMEM184B, TMEM184C, TMEM185A, TMEM185B, TMEM186, TMEM187, TMEM19, TMEM190, TMEM191B, TMEM191C, TMEM192, TMEM198, TMEM200A, TMEM200B, TMEM200C, TMEM201, TMEM204, TMEM205, TMEM208, TMEM209, TMEM210, TMEM214
TMEM217, TMEM218, TMEM219, TMEM220, TMEM221, TMEM222, TMEM223, TMEM225B, TMEM229A, TMEM230, TMEM231, TMEM232, TMEM233, TMEM234, TMEM236, TMEM237, TMEM238, TMEM239, TMEM240, TMEM242, TMEM243, TMEM245, TMEM247, TMEM248, TMEM249, TMEM25, TMEM250, TMEM253, TMEM255A, TMEM255B, TMEM256, TMEM258, TMEM259, TMEM26, TMEM260, TMEM263, TMEM266, TMEM267, TMEM268, TMEM270, TMEM271, TMEM273, TMEM275, TMEM276, TMEM278, TMEM30A, TMEM30B, TMEM33, TMEM35A, TMEM35B
TMEM37, TMEM38A, TMEM38B, TMEM39A, TMEM39B, TMEM40, TMEM41A, TMEM41B, TMEM42, TMEM43, TMEM44, TMEM45A, TMEM45B, TMEM47, TMEM50A, TMEM50B, TMEM51, TMEM52, TMEM52B, TMEM53, TMEM54, TMEM59, TMEM59L, TMEM61, TMEM62, TMEM63A, TMEM63B, TMEM63C, TMEM64, TMEM65, TMEM67, TMEM68, TMEM69, TMEM70, TMEM72, TMEM74, TMEM74B, TMEM79, TMEM80, TMEM82, TMEM86A, TMEM86B, TMEM87A, TMEM87B, TMEM88, TMEM89, TMEM9, TMEM92, TMEM94, TMEM97
TMEM98, TMEM9B, TMF1, TMIGD1, TMIGD2, TMIGD3, TMLHE, TMOD1, TMOD2, TMOD3, TMOD4, TMPO, TMPPE, TMPRSS11A, TMPRSS11B, TMPRSS11D, TMPRSS11E, TMPRSS11F, TMPRSS12, TMPRSS13, TMPRSS15, TMPRSS2, TMPRSS3, TMPRSS4, TMPRSS5, TMPRSS6, TMPRSS7, TMPRSS9, TMSB10, TMSB4X, TMSB4Y, TMT1A, TMT1B, TMTC1, TMTC2, TMTC3, TMTC4, TMUB1, TMUB2, TMX1, TMX2, TMX3, TMX4, TNC, TNF, TNFAIP1, TNFAIP2, TNFAIP3, TNFAIP6, TNFAIP8
TNFAIP8L1, TNFAIP8L2, TNFAIP8L3, TNFRSF10A, TNFRSF10B, TNFRSF10C, TNFRSF10D, TNFRSF11A, TNFRSF11B, TNFRSF12A, TNFRSF13B, TNFRSF13C, TNFRSF14, TNFRSF17, TNFRSF18, TNFRSF19, TNFRSF1A, TNFRSF1B, TNFRSF21, TNFRSF25, TNFRSF4, TNFRSF6B, TNFRSF8, TNFRSF9, TNFSF10, TNFSF11, TNFSF12, TNFSF13, TNFSF13B, TNFSF14, TNFSF15, TNFSF18, TNFSF4, TNFSF8, TNFSF9, TNIK, TNIP1, TNIP2, TNIP3, TNK1, TNK2, TNKS, TNKS1BP1, TNKS2, TNMD, TNN, TNNC1, TNNC2, TNNI1, TNNI2
TNNI3, TNNI3K, TNNT1, TNNT2, TNNT3, TNPO1, TNPO2, TNPO3, TNR, TNRC18, TNRC6A, TNRC6B, TNRC6C, TNS1, TNS2, TNS3, TNS4, TNXA, TNXB, TOB1, TOB2, TOE1, TOGARAM1, TOGARAM2, TOLLIP, TOM1, TOM1L1, TOM1L2, TOMM20, TOMM20L, TOMM22, TOMM34, TOMM40, TOMM40L, TOMM5, TOMM6, TOMM7, TOMM70, TONSL, TOP1, TOP1MT, TOP2A, TOP2B, TOP3A, TOP3B, TOP6BL, TOPAZ1, TOPBP1, TOPORS, TOR1A
TOR1AIP1, TOR1AIP2, TOR1B, TOR2A, TOR3A, TOR4A, TOX, TOX2, TOX3, TOX4, TP53, TP53BP1, TP53BP2, TP53I11, TP53I13, TP53I3, TP53INP1, TP53INP2, TP53RK, TP53TG5, TP63, TP73, TPBG, TPBGL, TPCN1, TPCN2, TPD52, TPD52L1, TPD52L2, TPD52L3, TPGS1, TPGS2, TPH1, TPH2, TPI1, TPK1, TPM1, TPM2, TPM3, TPM4, TPMT, TPO, TPP1, TPP2, TPPP, TPPP2, TPPP3, TPR, TPRA1, TPRG1
TPRG1L, TPRKB, TPRN, TPRX1, TPSAB1, TPSB2, TPSD1, TPSG1, TPST1, TPST2, TPT1, TPT1P8, TPTE, TPX2, TRA2A, TRA2B, TRABD, TRABD2A, TRABD2B, TRADD, TRAF1, TRAF2, TRAF3, TRAF3IP1, TRAF3IP2, TRAF3IP3, TRAF4, TRAF5, TRAF6, TRAF7, TRAFD1, TRAIP, TRAK1, TRAK2, TRAM1, TRAM1L1, TRAM2, TRANK1, TRAP1, TRAPPC1, TRAPPC10, TRAPPC11, TRAPPC12, TRAPPC13, TRAPPC14, TRAPPC2L, TRAPPC3, TRAPPC4, TRAPPC5, TRAPPC6A
TRAPPC6B, TRAPPC8, TRAPPC9, TRARG1, TRAT1, TRAV12-1, TRAV12-2, TRAV12-3, TRAV13-1, TRAV14DV4, TRAV17, TRAV19, TRAV20, TRAV21, TRAV26-1, TRAV27, TRAV29DV5, TRAV36DV7, TRAV41, TRAV5, TRBC1, TRBV11-2, TRBV18, TRBV19, TRBV2, TRBV20-1, TRBV27, TRBV28, TRBV3-1, TRBV4-1, TRBV4-2, TRBV4-3, TRBV6-1, TRBV6-4, TRBV7-2, TRBV7-9, TRDC, TRDMT1, TRDN, TRDV2, TREH, TREM1, TREM2, TREML1, TREML2, TRERF1, TREX1, TREX2, TRGC2, TRH
TRHDE, TRIAP1, TRIB1, TRIB2, TRIB3, TRIL, TRIM10, TRIM11, TRIM13, TRIM14, TRIM15, TRIM16, TRIM16L, TRIM17, TRIM2, TRIM21, TRIM22, TRIM23, TRIM24, TRIM25, TRIM26, TRIM27, TRIM28, TRIM29, TRIM3, TRIM31, TRIM32, TRIM33, TRIM34, TRIM35, TRIM36, TRIM37, TRIM38, TRIM39, TRIM4, TRIM40, TRIM41, TRIM42, TRIM44, TRIM45, TRIM46, TRIM47, TRIM5, TRIM50, TRIM51, TRIM52, TRIM54, TRIM55, TRIM56, TRIM58
TRIM59, TRIM6, TRIM62, TRIM63, TRIM65, TRIM66, TRIM67, TRIM68, TRIM69, TRIM7, TRIM71, TRIM72, TRIM8, TRIM9, TRIML1, TRIML2, TRIO, TRIOBP, TRIP10, TRIP11, TRIP12, TRIP13, TRIP4, TRIP6, TRIQK, TRIR, TRIT1, TRMO, TRMT1, TRMT10A, TRMT10B, TRMT10C, TRMT11, TRMT112, TRMT12, TRMT13, TRMT1L, TRMT2A, TRMT2B, TRMT44, TRMT5, TRMT6, TRMT61A, TRMT61B, TRMT9B, TRMU, TRNAU1AP, TRNP1, TRNT1, TRO
TROAP, TRPA1, TRPC1, TRPC3, TRPC4, TRPC4AP, TRPC5, TRPC5OS, TRPC6, TRPM1, TRPM2, TRPM3, TRPM4, TRPM6, TRPM7, TRPM8, TRPS1, TRPT1, TRPV2, TRPV3, TRPV4, TRPV5, TRPV6, TRRAP, TRUB1, TRUB2, TSACC, TSBP1, TSC1, TSC2, TSC22D1, TSC22D2, TSC22D3, TSC22D4, TSEN15, TSEN2, TSEN34, TSEN54, TSFM, TSG101, TSGA10, TSGA10IP, TSGA13, TSHB, TSHR, TSHZ1, TSHZ2, TSHZ3, TSKS, TSKU
TSN, TSNARE1, TSNAX, TSNAXIP1, TSPAN1, TSPAN10, TSPAN11, TSPAN12, TSPAN13, TSPAN14, TSPAN15, TSPAN16, TSPAN18, TSPAN2, TSPAN3, TSPAN31, TSPAN32, TSPAN33, TSPAN4, TSPAN5, TSPAN6, TSPAN7, TSPAN8, TSPAN9, TSPEAR, TSPO, TSPOAP1, TSPY26P, TSPYL1, TSPYL2, TSPYL4, TSPYL5, TSPYL6, TSR1, TSR2, TSR3, TSSC4, TSSK1B, TSSK2, TSSK3, TSSK4, TSSK6, TST, TSTD1, TSTD2, TTBK1, TTBK2, TTC1, TTC12, TTC13
TTC14, TTC16, TTC17, TTC19, TTC21A, TTC21B, TTC22, TTC23, TTC23L, TTC24, TTC27, TTC28, TTC29, TTC3, TTC31, TTC32, TTC33, TTC34, TTC36, TTC38, TTC39A, TTC39B, TTC39C, TTC4, TTC5, TTC6, TTC7A, TTC7B, TTC8, TTC9, TTC9B, TTC9C, TTF1, TTF2, TTI1, TTI2, TTK, TTL, TTLL1, TTLL10, TTLL11, TTLL12, TTLL2, TTLL3, TTLL4, TTLL5, TTLL7, TTMP, TTN, TTPA
TTPAL, TTR, TTYH1, TTYH2, TTYH3, TUB, TUBA1B, TUBA1C, TUBA3E, TUBA4A, TUBA4B, TUBA8, TUBAL3, TUBB, TUBB1, TUBB2A, TUBB2B, TUBB3, TUBB4A, TUBB4B, TUBB6, TUBB8, TUBB8B, TUBD1, TUBE1, TUBG1, TUBG2, TUBGCP2, TUBGCP3, TUBGCP4, TUBGCP5, TUBGCP6, TUFM, TUFT1, TUG1, TULP1, TULP2, TULP3, TULP4, TUSC1, TUSC2, TUSC3, TUT1, TUT4, TUT7, TVP23B, TWF1, TWF2, TWIST1, TWIST2
TWNK, TWSG1, TXK, TXLNA, TXLNB, TXLNG, TXLNGY, TXN, TXN2, TXNDC11, TXNDC12, TXNDC15, TXNDC16, TXNDC17, TXNDC2, TXNDC5, TXNDC9, TXNIP, TXNL1, TXNL4A, TXNL4B, TXNRD1, TXNRD2, TXNRD3, TYK2, TYMP, TYMS, TYR, TYRO3, TYROBP, TYRP1, TYSND1, TYW1, TYW1B, TYW3, TYW5, U2AF1, U2AF1L4, U2AF2, U2SURP, UACA, UAP1, UAP1L1, UBA1, UBA2, UBA3, UBA5, UBA52, UBA6, UBA7
UBAC1, UBAC2, UBALD1, UBALD2, UBAP1, UBAP1L, UBAP2, UBAP2L, UBASH3A, UBASH3B, UBD, UBE2A, UBE2B, UBE2C, UBE2D1, UBE2D2, UBE2D3, UBE2D4, UBE2E1, UBE2E2, UBE2E3, UBE2F, UBE2G1, UBE2G2, UBE2H, UBE2I, UBE2J1, UBE2J2, UBE2K, UBE2L3, UBE2L5, UBE2L6, UBE2M, UBE2N, UBE2NL, UBE2O, UBE2Q1, UBE2Q2, UBE2R2, UBE2S, UBE2T, UBE2U, UBE2V1, UBE2V2, UBE2W, UBE2Z, UBE3A, UBE3B, UBE3C, UBE3D
UBE4A, UBE4B, UBFD1, UBIAD1, UBL3, UBL4A, UBL4B, UBL5, UBL7, UBLCP1, UBN1, UBN2, UBOX5, UBP1, UBQLN1, UBQLN2, UBQLN3, UBQLN4, UBQLNL, UBR1, UBR2, UBR3, UBR4, UBR5, UBR7, UBTD1, UBTD2, UBTF, UBTFL1, UBXN1, UBXN10, UBXN11, UBXN2A, UBXN2B, UBXN4, UBXN6, UBXN7, UBXN8, UCHL1, UCHL3, UCHL5, UCK1, UCK2, UCKL1, UCMA, UCN3, UCP1, UCP2, UCP3, UEVLD
UFC1, UFD1, UFL1, UFM1, UFSP1, UFSP2, UGCG, UGDH, UGGT1, UGGT2, UGP2, UGT1A1, UGT1A10, UGT1A3, UGT1A4, UGT1A5, UGT1A6, UGT1A7, UGT1A8, UGT1A9, UGT2A2, UGT2A3, UGT2B10, UGT2B11, UGT2B15, UGT2B17, UGT2B28, UGT2B4, UGT2B7, UGT3A1, UGT3A2, UGT8, UHMK1, UHRF1, UHRF2, UIMC1, ULBP1, ULBP2, ULBP3, ULK1, ULK2, ULK3, ULK4, UMAD1, UMOD, UMODL1, UMODL1-AS1, UMPS, UNC119, UNC119B
UNC13A, UNC13B, UNC13C, UNC13D, UNC45A, UNC45B, UNC50, UNC5A, UNC5B, UNC5C, UNC5CL, UNC5D, UNC79, UNC80, UNC93A, UNC93B1, UNCX, UNG, UNK, UNKL, UPB1, UPF1, UPF2, UPF3A, UPF3B, UPK1A, UPK1B, UPK2, UPK3A, UPK3B, UPP1, UPP2, UPRT, UQCC1, UQCC2, UQCC3, UQCC4, UQCC5, UQCC6, UQCR10, UQCR11, UQCRB, UQCRC1, UQCRC2, UQCRFS1, UQCRFS1P1, UQCRH, UQCRHL, UQCRQ, URB1
URB2, URGCP, URI1, URM1, UROC1, UROD, USB1, USE1, USF1, USF2, USF3, USH1C, USH1G, USH2A, USHBP1, USO1, USP1, USP10, USP11, USP12, USP13, USP14, USP15, USP16, USP18, USP19, USP2, USP20, USP21, USP22, USP24, USP25, USP27X, USP28, USP3, USP30, USP31, USP32, USP33, USP34, USP35, USP36, USP37, USP38, USP39, USP4, USP40, USP42, USP43, USP44
USP45, USP46, USP47, USP48, USP49, USP5, USP51, USP53, USP54, USP6, USP6NL, USP7, USP8, USP9X, USP9Y, USPL1, UST, UTF1, UTP11, UTP14A, UTP14C, UTP15, UTP18, UTP20, UTP23, UTP25, UTP3, UTP4, UTP6, UTRN, UTS2, UTS2R, UTY, UVRAG, UVSSA, UXS1, UXT, VAC14, VAMP1, VAMP2, VAMP3, VAMP4, VAMP5, VAMP7, VAMP8, VANGL1, VANGL2, VAPA, VAPB, VARS1
VARS2, VASH1, VASH2, VASN, VASP, VAT1, VAT1L, VAV1, VAV2, VAV3, VAX1, VAX2, VBP1, VCAM1, VCAN, VCF1, VCL, VCP, VCPIP1, VCPKMT, VCX2, VCY1B, VDAC1, VDAC2, VDAC3, VDR, VEGFA, VEGFB, VEGFC, VEGFD, VENTX, VEPH1, VEZF1, VEZT, VGF, VGLL1, VGLL2, VGLL3, VGLL4, VHL, VIL1, VILL, VIM, VIP, VIPAS39, VIPR1, VIPR2, VIRMA, VIT, VKORC1
VKORC1L1, VLDLR, VMA12, VMA21, VMA22, VMAC, VMO1, VMP1, VNN1, VNN2, VOPP1, VPREB1, VPREB3, VPS11, VPS13A, VPS13B, VPS13C, VPS13D, VPS16, VPS18, VPS25, VPS26A, VPS26B, VPS26C, VPS28, VPS29, VPS33A, VPS33B, VPS35, VPS35L, VPS36, VPS37A, VPS37B, VPS37C, VPS37D, VPS39, VPS41, VPS45, VPS4A, VPS4B, VPS50, VPS51, VPS52, VPS53, VPS54, VPS72, VPS8, VPS9D1, VRK1, VRK2
VRK3, VRTN, VSIG1, VSIG10, VSIG10L, VSIG2, VSIG4, VSIG8, VSIR, VSNL1, VSTM1, VSTM2A, VSTM2B, VSTM2L, VSTM4, VSX2, VTA1, VTCN1, VTI1A, VTI1B, VTN, VWA1, VWA2, VWA3A, VWA3B, VWA5A, VWA5B1, VWA5B2, VWA7, VWA8, VWC2, VWC2L, VWCE, VWDE, VWF, VXN, WAC, WAPL, WARS1, WARS2, WAS, WASF1, WASF2, WASF3, WASH6P, WASHC2A, WASHC2C, WASHC3, WASHC4, WASHC5
WASL, WBP1, WBP11, WBP1L, WBP2, WBP2NL, WBP4, WDCP, WDFY1, WDFY2, WDFY3, WDFY4, WDHD1, WDPCP, WDR1, WDR11, WDR12, WDR13, WDR17, WDR18, WDR19, WDR20, WDR24, WDR25, WDR26, WDR27, WDR3, WDR31, WDR33, WDR35, WDR36, WDR37, WDR38, WDR4, WDR41, WDR43, WDR44, WDR45, WDR45B, WDR46, WDR47, WDR48, WDR5, WDR53, WDR54, WDR55, WDR59, WDR5B, WDR6, WDR62
WDR64, WDR7, WDR70, WDR72, WDR73, WDR74, WDR75, WDR76, WDR77, WDR81, WDR82, WDR83, WDR83OS, WDR87, WDR88, WDR89, WDR90, WDR91, WDR93, WDR97, WDSUB1, WDTC1, WEE1, WEE2, WFDC1, WFDC12, WFDC2, WFDC5, WFDC6, WFDC8, WFDC9, WFIKKN1, WFIKKN2, WFS1, WHAMM, WHR1, WHRN, WIF1, WIPF1, WIPF2, WIPF3, WIPI1, WIPI2, WIZ, WLS, WNK1, WNK2, WNK3, WNK4, WNT1
WNT10A, WNT10B, WNT11, WNT16, WNT2, WNT2B, WNT3, WNT3A, WNT4, WNT5A, WNT5B, WNT6, WNT7A, WNT7B, WNT9A, WNT9B, WRAP53, WRAP73, WRN, WRNIP1, WSB1, WSB2, WSCD1, WSCD2, WT1, WTAP, WTIP, WWC1, WWC2, WWC3, WWOX, WWP1, WWP2, WWTR1, XAB2, XAF1, XAGE1B, XAGE2, XAGE3, XAGE5, XBP1, XCR1, XDH, XG, XIAP, XIRP1, XIRP2, XK, XKR3, XKR4
XKR5, XKR6, XKR7, XKR8, XKR9, XPA, XPC, XPNPEP1, XPNPEP2, XPNPEP3, XPO1, XPO4, XPO5, XPO6, XPO7, XPOT, XPR1, XRCC1, XRCC2, XRCC3, XRCC4, XRCC5, XRCC6, XRN1, XRN2, XRRA1, XXYLT1, XYLB, XYLT1, XYLT2, YAE1, YAF2, YAP1, YARS1, YARS2, YBEY, YBX1, YBX2, YBX3, YDJC, YEATS2, YEATS4, YES1, YIF1A, YIF1B, YIPF1, YIPF2, YIPF3, YIPF4, YIPF5
YIPF6, YJEFN3, YJU2, YJU2B, YKT6, YLPM1, YME1L1, YOD1, YPEL2, YPEL3, YPEL4, YPEL5, YRDC, YTHDC1, YTHDC2, YTHDF1, YTHDF2, YTHDF3, YWHAB, YWHAE, YWHAG, YWHAH, YWHAQ, YWHAZ, YY1, YY1AP1, YY2, ZAP70, ZAR1, ZAR1L, ZBBX, ZBED1, ZBED2, ZBED3, ZBED4, ZBED5, ZBED6, ZBP1, ZBTB1, ZBTB10, ZBTB11, ZBTB12, ZBTB14, ZBTB16, ZBTB17, ZBTB18, ZBTB2, ZBTB20, ZBTB21, ZBTB22
ZBTB24, ZBTB25, ZBTB26, ZBTB3, ZBTB32, ZBTB33, ZBTB34, ZBTB37, ZBTB38, ZBTB39, ZBTB4, ZBTB40, ZBTB41, ZBTB42, ZBTB43, ZBTB44, ZBTB45, ZBTB46, ZBTB47, ZBTB48, ZBTB49, ZBTB5, ZBTB6, ZBTB7A, ZBTB7B, ZBTB7C, ZBTB8A, ZBTB8B, ZBTB8OS, ZBTB9, ZC2HC1A, ZC2HC1B, ZC2HC1C, ZC3H10, ZC3H11A, ZC3H11B, ZC3H11C, ZC3H12A, ZC3H12B, ZC3H12C, ZC3H12D, ZC3H13, ZC3H14, ZC3H15, ZC3H18, ZC3H3, ZC3H4, ZC3H6, ZC3H7A, ZC3H7B
ZC3H8, ZC3HAV1, ZC3HAV1L, ZC3HC1, ZC4H2, ZCCHC10, ZCCHC12, ZCCHC13, ZCCHC14, ZCCHC17, ZCCHC2, ZCCHC24, ZCCHC3, ZCCHC4, ZCCHC7, ZCCHC8, ZCCHC9, ZCRB1, ZCWPW1, ZDBF2, ZDHHC1, ZDHHC11, ZDHHC12, ZDHHC13, ZDHHC14, ZDHHC15, ZDHHC16, ZDHHC17, ZDHHC18, ZDHHC19, ZDHHC2, ZDHHC20, ZDHHC21, ZDHHC22, ZDHHC23, ZDHHC24, ZDHHC3, ZDHHC4, ZDHHC5, ZDHHC6, ZDHHC7, ZDHHC8, ZDHHC9, ZEB1, ZEB2, ZER1, ZFAND1, ZFAND2A, ZFAND2B, ZFAND3
ZFAND5, ZFAND6, ZFAT, ZFC3H1, ZFHX2, ZFHX3, ZFHX4, ZFP1, ZFP14, ZFP28, ZFP3, ZFP30, ZFP36, ZFP36L1, ZFP36L2, ZFP37, ZFP41, ZFP42, ZFP62, ZFP64, ZFP69, ZFP69B, ZFP82, ZFP90, ZFP91, ZFP92, ZFPL1, ZFPM1, ZFPM2, ZFR, ZFR2, ZFTA, ZFTRAF1, ZFX, ZFY, ZFYVE1, ZFYVE16, ZFYVE19, ZFYVE21, ZFYVE26, ZFYVE27, ZFYVE28, ZFYVE9, ZG16, ZG16B, ZGLP1, ZGPAT, ZGRF1, ZHX1, ZHX2
ZHX3, ZIC1, ZIC2, ZIC3, ZIC4, ZIC5, ZIK1, ZIM2, ZKSCAN1, ZKSCAN2, ZKSCAN3, ZKSCAN4, ZKSCAN5, ZKSCAN7, ZKSCAN8, ZMAT2, ZMAT3, ZMAT4, ZMAT5, ZMIZ1, ZMIZ2, ZMPSTE24, ZMYM1, ZMYM2, ZMYM3, ZMYM4, ZMYM5, ZMYM6, ZMYND10, ZMYND11, ZMYND12, ZMYND15, ZMYND19, ZMYND8, ZNF10, ZNF100, ZNF101, ZNF106, ZNF107, ZNF112, ZNF114, ZNF12, ZNF121, ZNF124, ZNF131, ZNF132, ZNF133, ZNF134, ZNF135, ZNF136
ZNF14, ZNF140, ZNF141, ZNF142, ZNF143, ZNF146, ZNF148, ZNF154, ZNF155, ZNF157, ZNF16, ZNF160, ZNF165, ZNF169, ZNF17, ZNF174, ZNF175, ZNF177, ZNF18, ZNF180, ZNF181, ZNF182, ZNF184, ZNF185, ZNF189, ZNF19, ZNF195, ZNF197, ZNF2, ZNF20, ZNF200, ZNF202, ZNF205, ZNF207, ZNF208, ZNF211, ZNF212, ZNF213, ZNF214, ZNF215, ZNF217, ZNF219, ZNF22, ZNF221, ZNF222, ZNF223, ZNF224, ZNF225, ZNF226, ZNF227
ZNF229, ZNF23, ZNF230, ZNF232, ZNF234, ZNF235, ZNF236, ZNF239, ZNF24, ZNF248, ZNF25, ZNF250, ZNF251, ZNF253, ZNF254, ZNF256, ZNF257, ZNF26, ZNF260, ZNF263, ZNF264, ZNF266, ZNF267, ZNF268, ZNF273, ZNF274, ZNF275, ZNF276, ZNF277, ZNF28, ZNF280A, ZNF280B, ZNF280C, ZNF280D, ZNF281, ZNF282, ZNF283, ZNF284, ZNF285, ZNF286A, ZNF287, ZNF292, ZNF296, ZNF3, ZNF30, ZNF300, ZNF302, ZNF304, ZNF311, ZNF316
ZNF317, ZNF318, ZNF319, ZNF32, ZNF320, ZNF322, ZNF324, ZNF324B, ZNF326, ZNF329, ZNF330, ZNF331, ZNF333, ZNF334, ZNF335, ZNF337, ZNF33A, ZNF33B, ZNF34, ZNF341, ZNF343, ZNF345, ZNF346, ZNF347, ZNF35, ZNF350, ZNF354A, ZNF354B, ZNF354C, ZNF358, ZNF362, ZNF365, ZNF366, ZNF367, ZNF37A, ZNF382, ZNF383, ZNF384, ZNF385A, ZNF385B, ZNF385C, ZNF385D, ZNF391, ZNF394, ZNF395, ZNF396, ZNF397, ZNF398, ZNF404, ZNF407
ZNF408, ZNF41, ZNF410, ZNF414, ZNF415, ZNF416, ZNF417, ZNF418, ZNF419, ZNF420, ZNF423, ZNF425, ZNF426, ZNF428, ZNF43, ZNF430, ZNF431, ZNF432, ZNF433, ZNF436, ZNF438, ZNF439, ZNF44, ZNF440, ZNF441, ZNF442, ZNF443, ZNF444, ZNF445, ZNF446, ZNF449, ZNF45, ZNF451, ZNF454, ZNF460, ZNF461, ZNF462, ZNF467, ZNF468, ZNF469, ZNF470, ZNF471, ZNF473, ZNF474, ZNF475, ZNF48, ZNF480, ZNF483, ZNF484, ZNF485
ZNF486, ZNF488, ZNF490, ZNF493, ZNF496, ZNF497, ZNF500, ZNF501, ZNF502, ZNF503, ZNF506, ZNF507, ZNF510, ZNF511, ZNF512, ZNF512B, ZNF513, ZNF514, ZNF516, ZNF517, ZNF518A, ZNF518B, ZNF519, ZNF521, ZNF524, ZNF525, ZNF526, ZNF527, ZNF528, ZNF529, ZNF530, ZNF532, ZNF536, ZNF540, ZNF541, ZNF543, ZNF544, ZNF546, ZNF547, ZNF548, ZNF549, ZNF550, ZNF551, ZNF552, ZNF554, ZNF555, ZNF556, ZNF557, ZNF558, ZNF559
ZNF560, ZNF561, ZNF562, ZNF563, ZNF564, ZNF565, ZNF566, ZNF567, ZNF568, ZNF569, ZNF57, ZNF570, ZNF571, ZNF572, ZNF573, ZNF574, ZNF575, ZNF576, ZNF577, ZNF578, ZNF579, ZNF580, ZNF581, ZNF583, ZNF584, ZNF585A, ZNF585B, ZNF586, ZNF587, ZNF587B, ZNF589, ZNF592, ZNF593, ZNF594, ZNF595, ZNF596, ZNF597, ZNF598, ZNF599, ZNF600, ZNF605, ZNF606, ZNF607, ZNF608, ZNF609, ZNF610, ZNF611, ZNF613, ZNF614, ZNF615
ZNF616, ZNF618, ZNF619, ZNF620, ZNF621, ZNF622, ZNF623, ZNF624, ZNF625, ZNF627, ZNF628, ZNF629, ZNF630, ZNF638, ZNF639, ZNF641, ZNF644, ZNF646, ZNF648, ZNF649, ZNF652, ZNF653, ZNF654, ZNF655, ZNF658, ZNF66, ZNF660, ZNF662, ZNF664, ZNF665, ZNF667, ZNF668, ZNF669, ZNF670, ZNF671, ZNF672, ZNF674, ZNF675, ZNF678, ZNF680, ZNF681, ZNF682, ZNF683, ZNF684, ZNF687, ZNF688, ZNF689, ZNF69, ZNF691, ZNF692
ZNF695, ZNF696, ZNF697, ZNF699, ZNF7, ZNF70, ZNF700, ZNF701, ZNF703, ZNF704, ZNF706, ZNF707, ZNF708, ZNF709, ZNF71, ZNF710, ZNF711, ZNF713, ZNF714, ZNF716, ZNF717, ZNF718, ZNF721, ZNF724, ZNF726, ZNF727, ZNF729, ZNF730, ZNF736, ZNF737, ZNF738, ZNF74, ZNF740, ZNF746, ZNF747, ZNF749, ZNF750, ZNF75A, ZNF76, ZNF761, ZNF764, ZNF765, ZNF766, ZNF768, ZNF77, ZNF770, ZNF771, ZNF772, ZNF773, ZNF774
ZNF775, ZNF776, ZNF777, ZNF778, ZNF780A, ZNF780B, ZNF782, ZNF783, ZNF784, ZNF785, ZNF786, ZNF787, ZNF789, ZNF79, ZNF790, ZNF791, ZNF792, ZNF793, ZNF799, ZNF8, ZNF800, ZNF804A, ZNF805, ZNF808, ZNF81, ZNF813, ZNF814, ZNF816, ZNF821, ZNF823, ZNF827, ZNF829, ZNF83, ZNF830, ZNF831, ZNF835, ZNF836, ZNF837, ZNF839, ZNF84, ZNF840P, ZNF841, ZNF844, ZNF845, ZNF846, ZNF85, ZNF850, ZNF852, ZNF853, ZNF860
ZNF862, ZNF865, ZNF875, ZNF878, ZNF879, ZNF883, ZNF888, ZNF892, ZNF90, ZNF91, ZNF92, ZNF93, ZNFX1, ZNG1A, ZNG1B, ZNHIT1, ZNHIT2, ZNHIT3, ZNHIT6, ZNRD2, ZNRF1, ZNRF2, ZNRF3, ZNRF4, ZP1, ZP2, ZP3, ZP4, ZPBP, ZPBP2, ZPLD1, ZPR1, ZRANB1, ZRANB2, ZRANB3, ZRSR2, ZRSR2P1, ZSCAN10, ZSCAN12, ZSCAN16, ZSCAN18, ZSCAN2, ZSCAN20, ZSCAN21, ZSCAN22, ZSCAN23, ZSCAN25, ZSCAN26, ZSCAN29, ZSCAN30
ZSCAN31, ZSCAN32, ZSCAN4, ZSCAN5A, ZSCAN5B, ZSCAN9, ZSWIM1, ZSWIM3, ZSWIM4, ZSWIM5, ZSWIM6, ZSWIM7, ZSWIM8, ZSWIM9, ZUP1, ZW10, ZWILCH, ZWINT, ZXDA, ZXDB, ZXDC, ZYG11A, ZYG11B, ZYX, ZZEF1, ZZZ3

Category: Proteomics identification (part 5 of 5)